MNXR177460: RXN-9313.c

Reaction: (E)-isoeugenol (MNXM1368861) = (E)-anethole (MNXM740246)
Not balanced or not checked.
Compounds:
- (E)-isoeugenol (MNXM1368861; chebi:50545), C10H12O2, charge 0, SMILES C/C=C/C1=CC=C(O)C(OC)=C1
- (E)-anethole (MNXM740246; chebi:35616), C10H12O, charge 0, SMILES C/C=C/C1=CC=C(OC)C=C1

The same reaction in each source database:
- ModelSEED rxn25496 (RXN-9313.c): Anethole = Isoeugenol
